INM2, inositol monophosphate 1-phosphatase INM2 (Saccharomyces cerevisiae S288c)
============================================================

Lipid-related gene in the LIPID MAPS Proteome Database (LMP007270). Gene ID 851881. UniProt Q05533.

Synonyms: -
EC Number: 3.1.3.25
Biophysicochemical Properties: Kinetic parameters: KM=0.12 mM for inositol 1-phosphate {ECO:0000269 PubMed:10096091}; Vmax=16 umol/min/mg enzyme for inositol 1-phosphate {ECO:0000269 PubMed:10096091};
Biophysicochemical Properties: Kinetic parameters: KM=0.12 mM for inositol 1-phosphate ; Vmax=16 umol/min/mg enzyme for inositol 1-phosphate ;
Catalytic Activity: Myo-inositol phosphate + H(2)O = myo-inositol + phosphate.
Cofactor: Name=Mg(2+); Xref=ChEBI:CHEBI:18420;
Enzyme Regulation: Inhibited by Li(+) and Na(+)
Enzyme Regulation: Inhibited by Li(+) and Na(+). {ECO:0000269 PubMed:10096091}.
Function: Responsible for the provision of inositol required for synthesis of phosphatidylinositol and polyphosphoinositides and involved in the inositol cycle of calcium signaling
Function: Responsible for the provision of inositol required for synthesis of phosphatidylinositol and polyphosphoinositides and involved in the inositol cycle of calcium signaling. {ECO:0000269 PubMed:10096091, ECO:0000269 PubMed:12593845}.
Pathway: Polyol metabolism; myo-inositol biosynthesis; myo- inositol from D-glucose 6-phosphate: step 2/2.
Similarity: Belongs to the inositol monophosphatase family
Similarity: Belongs to the inositol monophosphatase family. {ECO:0000305}.
KEGG pathways: Biosynthesis of secondary metabolites; Inositol phosphate metabolism; Metabolic pathways; Phosphatidylinositol signaling system
BioCyc pathways: myo-inositol biosynthesis
Reactome pathways: Inositol phosphate metabolism; Metabolism; Synthesis of IP2, IP, and Ins in the cytosol
GO function: inositol monophosphate 1-phosphatase activity (IDA); inositol monophosphate 3-phosphatase activity (IEA); inositol monophosphate 4-phosphatase activity (IEA); metal ion binding (IEA)
GO process: inositol biosynthetic process (IEA); inositol phosphate dephosphorylation (IDA); phosphatidylinositol phosphorylation (IEA)
Domains: Inositol monophosphatase, conserved site; Inositol monophosphatase, metal-binding site; Inositol_monophosphatase